# 2,4-Dinitrophenylhydrazine
KEGG compound C11283

## Properties
Formula: C6H6N4O4
Exact mass: 198.0389
Mol weight: 198.14

## Cross-references
CAS: 119-26-6
PubChem: 13460
ChEBI: 66932
NIKKAJI: J2.913K
